Curated chemical-gene interactions, Comparative Toxicogenomics Database
Organism: Homo sapiens

The compound results in decreased activity of protein:
- NR1H4, PPARD (PMID 25257666)

Interactions in context:
- the compound binds to and affects the folding of ABCC1 protein (PMID 11278000)
- [CYP3A4 protein co-treated with POR protein] results in increased metabolism of the compound (PMID 15465924)
- CYP3A4 protein results in increased metabolism of the compound (PMID 15465924)
- the compound inhibits the reaction [pregna-4,17-diene-3,16-dione results in decreased activity of NR1H4 protein] (PMID 25257666)

Compound: methoxy-morpholinyl-doxorubicin (MeSH C066998)
